Glycerophospholipid metabolism in Corynebacterium urealyticum (strain ATCC 43042 / DSM 7109)

Class: Membrane lipid metabolism

Member: Glycerol-3-phosphate dehydrogenase [NAD(P)+], gene gpsA (cu0777), UniProt B1VG48, EC 1.1.1.94
  dihydroxyacetone phosphate + NADH + H(+) => sn-glycerol 3-phosphate + NAD(+) [RHEA:11092]
  dihydroxyacetone phosphate + NADPH + H(+) => sn-glycerol 3-phosphate + NADP(+) [RHEA:11096]
  Location: Cytoplasm
  Evidence for the pathway: by sequence model
